Regulon: LiaR regulon
Species: Bacillus clausii KSM-K16
Database: RegPrecise 3
Biological process: Cell wall-active antibiotics stress response
Effector: LiaS, sensor histidine kinase (bacitracin, nisin, ramoplanin, vancomycin)
Regulator family: OmpR
Regulator locus tag: ABC3374
Regulog: LiaR - Bacillales
Regulator type: Transcription factor
Regulation mode: activator
Size: 5 genes in 1 operons
Method: comparative genomics reconstruction; positions are relative to the first gene's start codon

Regulated operons:
- liaI-liaH-liaF-liaS-liaR. Site: CTCAGCCTCTAGTCGCAG at -113 (score 4.9). Genes: liaI (ABC3378): Predicted membrane protein LiaI; liaH (ABC3377): Protein LiaH, similar to phage shock protein A; liaF (ABC3376): Inhibitor of LiaR-dependent gene expression LiaF; liaS (ABC3375): Two-component sensor histidine kinase sensing cell wall stress; liaR (ABC3374): Two component transcriptional regulator, LuxR family.
